Organism: Escherichia coli
Category: Metabolite Pathway / Metabolic

## Description
2-oxoglutarate dehydrogenase complex is consisted of oxoglutarate decarboxylase, dihydrolipoyl succinyltransferase and dihydrolipoyl dehydrogenase), which is a rate-limiting enzyme of the citric acid cycle (TCA cycle) in prokaryote. The reaction that catalyzed by 2-oxoglutarate dehydrogenase complex can be generalized as 2-oxoglutarate + coenzyme A + NAD+ → succinyl-CoA + CO2 + NADH. During the OGDHC reaction cycle, 2-oxoglutarate is bound and decarboxylated by E1(o), a thiamin-diphosphate cofactor containing enzyme. The succinyl group is transferred to the lipoyl domain of E2(o) where it is carried to the active site and transferred to coenzyme A, forming succinyl-CoA. During this transfer the lipoyl group is reduced to dihydrolipoyl. The succinyl-CoA is released and the lipoyl domain of E2(o) is oxidized by E3 via transfer of protons to NAD, forming NADH and regenerating the lipoyl group back to lipoyllysine for another cycle. Under aerobic growth conditions the OGDHC not only catalyzes a key reaction in the TCA cycle, it also provides succinyl-CoA for methionine and lysine biosynthesis, the latter pathway also leading to peptidoglycan biosynthesis. The synthesis of the OGDHC is repressed by anaerobiosis and is also subject to glucose repression. It is induced by aerobic growth on acetate. (EcoCyc)

## Steps
1. a [2-oxoglutarate dehydrogenase E2 protein] N6-dihydrolipoyl-L-lysine + NAD => NADH + Hydrogen Ion + a [2-oxoglutarate dehydrogenase E2 protein] N6-lipoyl-L-lysine; catalysed by lipoamide dehydrogenase (lpd)
2. Oxoglutaric acid + Hydrogen Ion + a [2-oxoglutarate dehydrogenase E2 protein] N6-lipoyl-L-lysine => Carbon dioxide + a [2-oxoglutarate dehydrogenase E2 protein] N6-S-succinyldihydrolipoyl-L-lysine; catalysed by 2-oxoglutarate decarboxylase, thiamine-requiring (sucA); EC 1.2.4.2
3. Succinyl-CoA + a [2-oxoglutarate dehydrogenase E2 protein] N6-S-succinyldihydrolipoyl-L-lysine => Coenzyme A + a [2-oxoglutarate dehydrogenase E2 protein] N6-dihydrolipoyl-L-lysine; catalysed by dihydrolipoyltranssuccinylase (sucB); EC 2.3.1.61

## Linked pathways
TCA Cycle via Succinyl-CoA; Secondary Metabolites: Histidine Biosynthesis via Oxoglutaric acid

## Proteins
lipoamide dehydrogenase (lpd, P0A9P0); Dihydrolipoyllysine-residue succinyltransferase component of 2-oxoglutarate dehydrogenase complex (sucB, P0AFG6); 2-oxoglutarate dehydrogenase E1 component (sucA, P0AFG3)

## Metabolites
Carbon dioxide; Coenzyme A; Hydrogen Ion; NAD; NADH; Oxoglutaric acid; Succinyl-CoA; a [2-oxoglutarate dehydrogenase E2 protein] N6-S-succinyldihydrolipoyl-L-lysine; a [2-oxoglutarate dehydrogenase E2 protein] N6-dihydrolipoyl-L-lysine; a [2-oxoglutarate dehydrogenase E2 protein] N6-lipoyl-L-lysine

## References
PMID 5319784, PMID 6376123, PMID 8905232, PMID 9278503, PMID 6376124, PMID 6352260, PMID 8202364

Pathway: 2-Oxoglutarate Decarboxylation to Succinyl-CoA (SMP0002120, PW002108)